Equation: 2-dehydro-D-gluconate + NADP(+) = 2,5-didehydro-D-gluconate + NADPH + H(+)
Left side:
- 2-dehydro-D-gluconate: CHEBI:16808; formula C6H9O7, charge -1; SMILES O=C([O-])C(=O)[C@@H](O)[C@H](O)[C@H](O)CO
- NADP(+) [NADP(3−)]: CHEBI:58349; formula C21H25N7O17P3, charge -3; SMILES NC(=O)c1ccc[n+]([C@@H]2O[C@H](COP(=O)([O-])OP(=O)([O-])OC[C@H]3O[C@@H](n4cnc5c(N)ncnc54)[C@H](OP(=O)([O-])[O-])[C@@H]3O)[C@@H](O)[C@H]2O)c1
Right side:
- 2,5-didehydro-D-gluconate: CHEBI:11449; formula C6H7O7, charge -1; SMILES O=C([O-])C(=O)[C@@H](O)[C@H](O)C(=O)CO
- NADPH [NADPH(4−)]: CHEBI:57783; formula C21H26N7O17P3, charge -4; SMILES NC(=O)C1=CN([C@@H]2O[C@H](COP(=O)([O-])OP(=O)([O-])OC[C@H]3O[C@@H](n4cnc5c(N)ncnc54)[C@H](OP(=O)([O-])[O-])[C@@H]3O)[C@@H](O)[C@H]2O)C=CC1
- H(+) [hydron]: CHEBI:15378; formula H, charge 1; SMILES [H+]
Reaction SMILES (left to right): O=C([O-])C(=O)[C@@H](O)[C@H](O)[C@H](O)CO.NC(=O)C1=CC=C[N+]([C@@H]2O[C@H](COP(=O)([O-])OP(=O)([O-])OC[C@H]3O[C@@H](N4C=NC5=C4N=CN=C5N)[C@H](OP(=O)([O-])[O-])[C@@H]3O)[C@@H](O)[C@H]2O)=C1>>O=C([O-])C(=O)[C@@H](O)[C@H](O)C(=O)CO.NC(=O)C1=CN([C@@H]2O[C@H](COP(=O)([O-])OP(=O)([O-])OC[C@H]3O[C@@H](N4C=NC5=C4N=CN=C5N)[C@H](OP(=O)([O-])[O-])[C@@H]3O)[C@@H](O)[C@H]2O)C=CC1.[H+]
Status: approved, chemically balanced.
Specific form of: 2-dehydro-D-gluconate + A = 2,5-didehydro-D-gluconate + AH2 (RHEA:12368)

Enzymes curated in Swiss-Prot (1 proteins, 1 organisms):
- Corynebacterium sp. (strain SHS752001): dkgB (P15339)

Enzyme classification: EC 1.1.1.274, 2,5-didehydrogluconate reductase (2-dehydro-D-gluconate-forming)
Gene Ontology function: GO:0050580 2,5-didehydrogluconate reductase activity
Cross-references: EcoCyc 1.1.1.274-RXN; MetaCyc 1.1.1.274-RXN; KEGG R05823
Comment: Published in: "Biochemical aspects of 2-keto-L-gulonate accumulation from 2,5-diketo-D-gluconate by Corynebacterium sp. and its mutants." Sonoyama, T., Kageyama, B., Yagi, S. and Mitsushima, K. Agric. Biol. Chem. 51 (1987) 3039–3047.
Rhea entry RHEA:23828.
